Organism: Homo sapiens
Source: CORUM
Cell line: COS cells
Purification: anti bait coimmunoprecipitation; pull down
Reference: PMID 15572129

Subunits (2):
- APC (APC regulator of Wnt signaling pathway): Adenomatous polyposis coli protein
- IQGAP1 (IQ motif containing GTPase activating protein 1): Ras GTPase-activating-like protein IQGAP1

Complex: APC-IQGAP1 complex
The authors demonstrate that the amount of IQGAP1 is about 20 times more than that of APC, and that the armadillo repeats of APC are responsible for the interaction with IQGAP1.
Functions: cytoskeleton; cytoskeleton organization; cell migration
